OPC8-3-hydroxyacyl-CoA (cpd22980) in ModelSEED biochemistry

formula C39H60N7O19P3S, charge -4, mass 1059.0; SMILES CC/C=C\C[C@@H]1C(=O)CC[C@@H]1CCCCC[C@H](O)CC(=O)SCCNC(=O)CCNC(=O)[C@H](O)C(C)(C)COP(=O)([O-])OP(=O)([O-])OC[C@H]1O[C@@H](n2cnc3c(N)ncnc32)[C@H](O)[C@@H]1OP(=O)([O-])[O-]; InChIKey PDDHCVXPABQISO-XJJFHSEKSA-J

Synonyms: 3-oxo-2-(cis-2'-pentenyl)-cyclopentane-1-(3R-hydroxyoctanoyl)-CoA

MetaCyc CPD-11519

Consumed in:
- OPC8-3-hydroxyacyl-CoA <=> H2O + OPC8-trans-2-enoyl-CoA (rxn21060, EC 4.2.1.17)
- NAD + OPC8-3-hydroxyacyl-CoA <=> NADH + H+ + OPC8-3-ketoacyl-CoA (rxn21061, EC 1.1.1.35)